chitobiose degradation (MetaCyc pathway; reactions matched in BKMS-react)

-  (EC 3.5.1): N,N'-diacetylchitobiose 6'-phosphate + H2O = 6-phospho-beta-D-glucosaminyl-(1->4)-N-acetyl-D-glucosamine + acetate
   note: natural substrates
   ids: MetaCyc RXN0-7391
- no enzyme assigned: 6-phospho-beta-D-glucosaminyl-(1->4)-N-acetyl-D-glucosamine + H2O = D-glucosamine 6-phosphate + N-acetyl-D-glucosamine
   note: natural substrates
   ids: MetaCyc RXN0-7392
Gene names in square brackets are Swiss-Prot proteins with that EC number.